Data on one enzyme class from the literature (BRENDA) (part 6 of 8)

Subunits:
- 37800-39300, rabbit muscle, minimal molecular weight calculated by titration with NADH at pH 6.0; Oryctolagus cuniculus [Bentley 1973]
- each one of the three CrGPDHs has a bi-domain protein structure: a GPDH domain of about 350 amino acids located at the C terminus, and a phosphoserine phosphatase (SerB) domain of about 200 amino acids at the N terminus. The GPDH domain of all three CrGPDHs contains the conserved GSGAWA motif at residues 261-266 (CrGPDH1), 316-321 (CrGPDH2), and 267-272 (CrGPDH3), three-dimensional structures by homology modeling, based on the Homo sapiens GPD1 crystal structure, overview; Chlamydomonas reinhardtii [Herrera-Valencia 2012]
- kinetic interaction between NADH dehydrogenases Nde1/Nde2 and enzyme isoform Gut2 at inner mitochondrial membrane; Saccharomyces cerevisiae [Pahlman 2002]
- the enzyme monomer is organized with N- and C-terminal domains. The N-terminal domain contains a classic Rossmann fold with the (beta-alpha-beta-alpha-beta)2 motif typical of many NAD+-dependent enzymes, while the C-terminal domain is mainly alpha-helical, structure comparisons, overview; Saccharomyces cerevisiae [Alarcon 2012]
- three-dimensional structure modeling of enzyme G3PDH to identify the potential phosphorylation site Tyr83 responsible for the differential phosphorylation between euthermic and hibernator G3PDH, predicted tertiary and quaternary structures, overview; Urocitellus richardsonii [Ruberto 2016]
- x * 100000, recombinant enzyme, SDS-PAGE; Dunaliella salina [Cai 2013]
- x * 31000, gel filtration, estimated from elution volume on sepharose 6B; Saccharomyces cerevisiae [Merkel 1982]
- x * 33000, calculated from Stokes radius; Chlamydomonas reinhardtii [Kloeck 1989]
- x * 37000, SDS-PAGE; Leishmania mexicana, Urocitellus richardsonii [Marche 2000, Ruberto 2016]
- x * 37500, isozyme from heart (II6.1), calculated by amino acid composition; Oryctolagus cuniculus [Ostro 1977]
- x * 37651, calculated by cDNA-sequence; Trypanosoma brucei [Kohl 1996]
- x * 37742, calculated; Sus scrofa [Gao 2011]
- x * 39140, calculated by cDNA-sequence; Leishmania mexicana [Kohl 1996]
- x * 40300, calculated from sequence; Zea mays [Zhao 2018]
- x * 40451, calculated; Millerozyma farinosa [Peng 2010]
- x * 42000, SDS-PAGE; Debaryomyces hansenii [Nilsson 1990]
- x * 42400, recombinant enzyme, SDS-PAGE; Clonorchis sinensis [Fan 2011]
- x * 42695, calculated from sequence; Pichia kudriavzevii [Chen 2008]
- x * 43000-47000, SDS-PAGE; Saccharomyces cerevisiae [Cai 1996]
- x * 45700, calculated from sequence; Zea mays [Zhao 2018]
- x * 51000, calculated from sequence; Zea mays [Zhao 2018]
- x * 51400, calculated from sequence; Zea mays [Zhao 2018]
- x * 76600, about, sequence calculation, x* 100000, recombinant His-tagged enzyme, SDS-PAGE; Dunaliella salina [Cai 2013]
- x * 76600, calculated from amino acid sequence; Dunaliella salina [Cai 2013]
- x * 77800, isoform GPDH2, calculated from amino acid sequence; Chlamydomonas reinhardtii [Casais-Molina 2016]
- x * 78100, isoform GPDH3, calculated from amino acid sequence; Chlamydomonas reinhardtii [Casais-Molina 2016]
- dimer; Apis mellifera [Brosemer 1969]
- dimer (2 * 31700, SDS-PAGE); Drosophila melanogaster [Collier 1976]
- dimer (2 * 32000, SDS-PAGE, confirmed by amino acid composition); Drosophila melanogaster [Niesel 1980]
- dimer (2 * 33000, SDS-PAGE); Jaculus orientalis [Berrada 2002]
- dimer (2 * 33500, SDS-PAGE); Ceratitis capitata [Fernandez-Sousa 1977]
- dimer (2 * 35000, SDS-PAGE); Homo sapiens [Koekemoer 1995]
- dimer (2 * 35000-37000, SDS-PAGE); Drosophila virilis [Narise 1980]
- dimer (2 * 35700, SDS-PAGE); Eidolon helvum [Agboola 2003]
- dimer (2 * 37000, SDS-PAGE); Oryctolagus cuniculus [Kornbluth 1979]
- dimer (2 * 37200-37900); Trypanosoma brucei [Misset 1986]
- dimer (2 * 37500, gel filtration in 6 M guanidinium chloride, confirmed by amino acid composition); Oryctolagus cuniculus [Warkentin 1973]
- dimer (2 * 38000, SDS-PAGE); Homo sapiens [Zolnierowicz 1986]
- dimer (2 * 39000, gel filtration in guanidinium chloride); Apis mellifera [Fink 1975]
- dimer (2 * 40000, SDS-PAGE); Cynomys ludovicianus [de la Roche 2012]
- dimer (2 * 42000, SDS-PAGE); Saccharomyces cerevisiae [Albertyn 1992]
- dimer (determined after carboxypeptidase A digestion); Oryctolagus cuniculus [Brosemer 1969]

Molecular weight:
- amino acid analysis; Oryctolagus cuniculus, Apis mellifera [Brosemer 1969]
- 100000 Da; Dunaliella salina [Cai 2013]
- 31000 Da (x * 31000, gel filtration, estimated from elution volume on sepharose 6B); Saccharomyces cerevisiae [Merkel 1982]
- 31700 Da (2 * 31700, SDS-PAGE); Drosophila melanogaster [Collier 1976]
- 32000 Da (2 * 32000, SDS-PAGE, confirmed by amino acid composition); Drosophila melanogaster [Niesel 1980]
- 33000 Da (2 * 33000, SDS-PAGE); Jaculus orientalis [Berrada 2002]
- 33000 Da (x * 33000, calculated from Stokes radius); Chlamydomonas reinhardtii [Kloeck 1989]
- 33500 Da (2 * 33500, SDS-PAGE); Ceratitis capitata [Fernandez-Sousa 1977]
- 35000 Da (2 * 35000, SDS-PAGE); Homo sapiens [Koekemoer 1995]
- 35700 Da (2 * 35700, SDS-PAGE); Eidolon helvum [Agboola 2003]
- 37000 Da (2 * 37000, SDS-PAGE); Oryctolagus cuniculus [Kornbluth 1979]
- 37000 Da (x * 37000, SDS-PAGE); Leishmania mexicana, Urocitellus richardsonii [Marche 2000, Ruberto 2016]
- 37500 Da (2 * 37500, gel filtration in 6 M guanidinium chloride, confirmed by amino acid composition); Oryctolagus cuniculus [Warkentin 1973]
- 37500 Da (x * 37500, isozyme from heart (II6.1), calculated by amino acid composition); Oryctolagus cuniculus [Ostro 1977]
- 37651 Da (x * 37651, calculated by cDNA-sequence); Trypanosoma brucei [Kohl 1996]
- 37742 Da (x * 37742, calculated); Sus scrofa [Gao 2011]
- 38000 Da (2 * 38000, SDS-PAGE); Homo sapiens [Zolnierowicz 1986]
- 39000 Da (2 * 39000, gel filtration in guanidinium chloride); Apis mellifera [Fink 1975]
- 39140 Da (x * 39140, calculated by cDNA-sequence); Leishmania mexicana [Kohl 1996]
- 40000 Da (2 * 40000, SDS-PAGE); Cynomys ludovicianus [de la Roche 2012]
- 40000 Da (SDS-PAGE); Starmerella magnoliae [Lee 2008]
- 40451 Da (x * 40451, calculated); Millerozyma farinosa [Peng 2010]
- 42000 Da (2 * 42000, SDS-PAGE); Saccharomyces cerevisiae [Albertyn 1992]
- 42000 Da (x * 42000, SDS-PAGE); Debaryomyces hansenii [Nilsson 1990]
- 42400 Da (x * 42400, recombinant enzyme, SDS-PAGE); Clonorchis sinensis [Fan 2011]
- 42695 Da (x * 42695, calculated from sequence); Pichia kudriavzevii [Chen 2008]
- 59500 Da (gel filtration); Eidolon helvum [Agboola 2003]
- 62000 Da (gel filtration); Homo sapiens [Zolnierowicz 1986]
- 63500 Da (gel filtration); Spinacia oleracea [Santora 1979]
- 65000 Da (gel filtration); Drosophila virilis [Narise 1980]
- 66000 Da (61000-71000 Da, gel filtration); Oryctolagus cuniculus [Warkentin 1973]
- 66000 Da (gel filtration); Drosophila melanogaster [Niesel 1980]
- 67000 Da (gel filtration); Drosophila melanogaster [Collier 1976]
- 68000 Da (gel filtration); Saccharomyces cerevisiae [Albertyn 1992]
- 69000 Da (66000-72000 Da, gel filtration); Trypanosoma brucei [Misset 1986]
- 72000 Da (PAGE); Jaculus orientalis [Berrada 2002]
- 72000 Da (gel filtration); Rattus norvegicus, Jaculus orientalis [McGinnis 1974, Berrada 2002]
- 72500 Da (69000-76000, gel filtration); Ceratitis capitata [Fernandez-Sousa 1977]
- 73000 Da (calculated by amino acid analysis); Apis mellifera [Fink 1975]
- 74000 Da (electrophoresis in a non-denaturing system); Homo sapiens [Koekemoer 1995]
- 75000 Da (calculated from subunit molecular weight and physical plus chemical properties); Oryctolagus cuniculus [Warkentin 1973]
- 75000 Da (sucrose density gradient ultracentrifugation); Rattus norvegicus [McGinnis 1974]
- 76000 Da (gel filtration); Apis mellifera [Fink 1975]
- 76000 Da (meniscus depletion method); Oryctolagus cuniculus [Bentley 1973]
- 76200 Da (calculated from amino acid sequence); Dunaliella viridis [He 2009b]
- 76500 Da (74000-79000 Da, SDS-PAGE under non-denaturing conditions); Apis mellifera [Fink 1975]
- 76600 Da; Dunaliella salina [Cai 2013]
- 77000 Da (gel filtration); Cynomys ludovicianus [de la Roche 2012]
- 77200 Da (calculated from amino acid sequence); Dunaliella viridis [He 2009b]
- 77800 Da; Chlamydomonas reinhardtii [Casais-Molina 2016]
- 78000 Da; Rattus norvegicus [Baranowski 1963]
- 78000 Da (calculated from partial specific volume, sedimentation and diffusion data); Oryctolagus cuniculus [Baranowski 1963]
- 78000 Da (gel filtration); Rattus norvegicus [McGinnis 1974]
- 78100 Da; Chlamydomonas reinhardtii [Casais-Molina 2016]
- 78600 Da (fluorometric titrations); Oryctolagus cuniculus [Bentley 1973]
- 79500 Da (meniscus depletion method); Apis mellifera [Fink 1975]

pH optimum:
- optimum pH values for components P-I, P-II, PIV, P-V range between pH 8.2 and 8.6, liver; Coturnix japonica [Yamada 1972]
- 10 (optimum pH for NAD+ reduction about pH 10.0); Ceratitis capitata [Fernandez-Sousa 1977]
- 10.2 (oxidation of glycerol 3-phosphate, in 0.03 glycine buffer); Oryctolagus cuniculus [Baranowski 1963]
- 6.5 (glycerol-3-phosphate formation); Trypanosoma brucei, Leishmania mexicana [Marche 2000]
- 6.6 (broad pH optimum around pH 6.6); Apis mellifera [Fink 1975]
- 6.6 (optimum pH for NADH oxidation around pH 6.6); Ceratitis capitata [Fernandez-Sousa 1977]
- 6.8 (dihydroxyacetone phosphate reduction); Chlamydomonas reinhardtii [Kloeck 1989]
- 6.8 (most active); Saccharomyces cerevisiae [Cai 1996]
- 6.8 (reduction of dihydroxyacetone-P); Spinacia oleracea [Santora 1979]
- 6.8 (reduction of dihydroxyacetone-P, isozyme GPDH-1); Drosophila melanogaster [Niesel 1982]
- 7 (assay at); Saccharomyces cerevisiae, Saccharomyces kudriavzevii [Oliveira 2014]
- 7.2 (reduction of dihydroxyacetone phosphate, purified enzyme, decline in activity is more rapid at higher pH values, 7.3-7.5 crude homogenate of enzyme); Rattus norvegicus [McGinnis 1974]
- 7.4 (reduction of dihydroxyacetone-phosphate, isozyme GPDH-3); Drosophila melanogaster [Niesel 1982]
- 7.5 (assay at); Homo sapiens [Reyes 2016a]
- 7.5 (assay at, reduction reaction); Cynomys ludovicianus [de la Roche 2012]
- 7.5 (dihydroxyacetone phosphate reduction); Homo sapiens [Koekemoer 1995]
- 7.5 (reduction of dihydroxyacetone phosphate, in 0.2 M phosphate buffer); Oryctolagus cuniculus [Baranowski 1963]
- 7.5-8 (assay at, glycerol 3-phosphate oxidation); Urocitellus richardsonii [Ruberto 2016]
- 7.6 (maximum rate of dihydroxyacetone phosphate reduction); Saccharomyces cerevisiae [Albertyn 1992]
- 7.7 (reduction of dihydroxyacetone phosphate); Jaculus orientalis [Berrada 2002]
- 7.7 (reduction reaction); Jaculus orientalis [Berrada 2002]
- 8.5 (assay at); Wickerhamiella versatilis [Mizushima 2016]
- 8.5 (assay at, oxidation reaction); Cynomys ludovicianus [de la Roche 2012]
- 9 (glycerol-3-phosphate oxidation); Homo sapiens [Koekemoer 1995]
- 9 (oxidation of sn-glycerol-3-phosphate); Jaculus orientalis [Berrada 2002]
- 9 (oxidation reaction); Jaculus orientalis [Berrada 2002]
- 9.3 (glycerol-phosphate oxidation); Chlamydomonas reinhardtii [Kloeck 1989]
- 9.3 (liver, component P-III, pH optimum of testis enzyme also around pH 9.3); Coturnix japonica [Yamada 1972]
- 9.5 (oxidation of glycerol-phosphate); Spinacia oleracea [Santora 1979]
- 9.6 (dihydroxyacetone phosphate formation); Trypanosoma brucei, Leishmania mexicana [Marche 2000]

pH range:
- A change in pH from pH 8.0 to pH 7.5 leads to increased G3PDH affinity for NAD+. With a change in pH from pH 8.0 to pH 7.5 at 22°C in the euthermic and hibernator conditions, the Km for NAD+ decreases by 62% and 53%, respectively; Urocitellus richardsonii [Ruberto 2016]
- 10-10.5 (maximal activities of the three allelic forms are obtained within a pH range of 10.0-10.5 for glycerol 3-phosphate oxidation); Drosophila virilis [Narise 1980]
- 5-7.5 (highest activity, glycerol-3-phosphate formation); Trypanosoma brucei, Leishmania mexicana [Marche 2000]
- 5-8.1 (about half-maximal activity at pH 5.0 and 8.1, reduction of dihydroxyacetone phosphate); Spinacia oleracea [Santora 1979]
- 5.2-7.8 (about half-maximal activity between pH 5.2 and 7.8, reduction of dihydroxyacetone phosphate); Ceratitis capitata [Fernandez-Sousa 1977]
- 5.8-7.2 (reduction of dihydroxyacetone phosphate occurs over a broad range between 5.8 to 7.2); Spinacia oleracea [Santora 1979]
- 6-6.5 (maximal activities of the three allelic forms are obtained within a pH range of 6.0-6.5 for dihydroxyacetone phosphate reduction); Drosophila virilis [Narise 1980]
- 6.5-8.2 (about half-maximal activity at pH 6.5 and 8.2, reduction of dihydroxyacetone phosphate); Rattus norvegicus [McGinnis 1974]
- 6.7-8.7 (about 80% of maximal activity at pH 6.7 and 8.7, reduction of dihydroxyacetone phosphate, decrease of activity below and above these pH values); Homo sapiens [Zolnierowicz 1986]
- 6.8-7.2 (activity falls off rapidly as pH is increased); Saccharomyces cerevisiae [Merkel 1982]
- 7-8 (dihydroxyacetone reduction, activity decreases rapidly below pH 7.0 and above pH 8.0, more rapidly at acidic values); Saccharomyces cerevisiae [Albertyn 1992]
- 7.5-8 (pH-rate profile for the reduction of dihydroxyacetone phosphate shows rather sharp optimum between pH 7.5 and 8.0); Gallus gallus [White 1975]
- 7.9-8.2 (maximum activity in pH interval 7.9-8.2); Debaryomyces hansenii [Nilsson 1990]
- 8-10 (about half-maximal activity at pH 8.0 and 10.0, oxidation of glycerol 3-phosphate, isozymes P-III, liver); Coturnix japonica [Yamada 1972]
- 8-11 (about half-maximal activity at pH 8.0 and 11.0, oxidation of L-glycerol-3-phosphate); Ceratitis capitata [Fernandez-Sousa 1977]
- 8.1-9.4 (about 80% of maximal activity at pH 8.1 and 9.4, oxidation of glycerol-3-phosphate, decrease of activity below and rapidly above these pH values); Homo sapiens [Zolnierowicz 1986]
- 8.6-10 (about half-maximal activity at pH 8.6 and 10.0, oxidation of glycerol 3-phosphate); Spinacia oleracea [Santora 1979]

Temperature optimum:
- 25 °C (assay at); Cynomys ludovicianus, Homo sapiens, Saccharomyces cerevisiae, Saccharomyces kudriavzevii [de la Roche 2012, Reyes 2016a, Oliveira 2014]
- 25 °C (isozymes P-I, P-V, liver); Coturnix japonica [Yamada 1972]
- 30 °C (assay at); Wickerhamiella versatilis [Mizushima 2016]
- 30 °C (isozyme GPDHf, activity falls off at temperature above 30°C); Drosophila virilis [Narise 1980]
- 31 °C; Ceratitis capitata [Fernandez-Sousa 1977]
- 35 °C; Jaculus orientalis [Berrada 2002]
- 35 °C (isozymes P-II, P-III, P-IV, liver); Coturnix japonica [Yamada 1972]
- 35 °C (oxidation of sn-glycerol-3-phosphate); Jaculus orientalis [Berrada 2002]
- 37 °C (assay at); Oryctolagus cuniculus [Orr 2014]
- 40 °C (isozyme GPDHm and GPDHs); Drosophila virilis [Narise 1980]
- 5-37 °C (assay at, glycerol 3-phosphate oxidation); Urocitellus richardsonii [Ruberto 2016]
- 51 °C; Saccharomyces cerevisiae [Cai 1996]

pI:
- 5.5 (calculated from sequence); Zea mays [Zhao 2018]
- 6.4 (isoelectric focusing); Cynomys ludovicianus [de la Roche 2012]
- 6.5 (calculated from amino acid sequence); Dunaliella salina [Cai 2013]
- 6.8 (calculated from sequence); Zea mays [Zhao 2018]
- 7.3 (calculated from sequence); Zea mays [Zhao 2018]
- 8.4 (calculated from sequence); Zea mays [Zhao 2018]

pH stability:
- increasing pH from 7.0 to 8.0 causes 80% loss of activity; Chlamydomonas reinhardtii [Kloeck 1989]
- more stable at alkaline pH, more stable in phosphate buffer than in Tris-glycine buffer; Rattus norvegicus [McGinnis 1974]
- 10 (inactivation after 1 h at 20°C); Ceratitis capitata [Fernandez-Sousa 1977]
- 4.8-9.9 (stable at 21°C for 15 min); Apis mellifera [Fink 1975]
- 4.8-9.9 (stable for 15 min at 21°C); Apis mellifera [Fink 1975]
- 5 (inactivation after 1 h at 20°C); Ceratitis capitata [Fernandez-Sousa 1977]
- 5-9 (under diluted conditions); Trypanosoma brucei, Leishmania mexicana [Marche 2000]
- 5.7-8.5 (around this range, most stable); Oryctolagus cuniculus [Baranowski 1963]
- 6-9 (stable for 16 h at 20°C); Ceratitis capitata [Fernandez-Sousa 1977]
- 7 (less stable); Oryctolagus cuniculus [Baranowski 1963]
- 7 (rate of inactivation increases below pH 7); Drosophila virilis [Narise 1980]
- 7 (stable, increasing from 7.0 to 8.0 causes 80% loss of activity); Chlamydomonas reinhardtii [Kloeck 1989]

Thermal stability:
- 20 °C (between pH 6.0 and 9.0, stable for 1 h); Ceratitis capitata [Fernandez-Sousa 1977]
- 20 °C (stable for at least 30 min); Oryctolagus cuniculus [Baranowski 1963]
- 21 °C (15 min stable); Apis mellifera [Fink 1975]
- 21 °C (stable at pH 4.8-9.9 for 15 min); Apis mellifera [Fink 1975]
- 30 °C (30 min stable, pH 6.6); Ceratitis capitata [Fernandez-Sousa 1977]
- 35 °C (most stable at pH 8, activity reduced, GPDHf to a greater extent); Drosophila virilis [Narise 1980]
- 45 °C (at least 5 min stable); Rattus norvegicus [McGinnis 1974]
- 45 °C (pH 6.6, 5 min stable); Ceratitis capitata [Fernandez-Sousa 1977]
- 48 °C (t1/2: 15 min, muscle isozyme I6.5); Oryctolagus cuniculus [Ostro 1977]
- 48 °C (t1/2: 2 min, brain isozyme I5.9); Oryctolagus cuniculus [Ostro 1977, Kornbluth 1979]
- 48 °C (t1/2: 2 min, heart isozyme II6.1); Oryctolagus cuniculus [Ostro 1977]
- 48 °C (t1/2: 7.5 min, isozyme I6.5); Oryctolagus cuniculus [Kornbluth 1979]
- 50 °C (crude extract at least 20 min stable); Drosophila melanogaster [Collier 1976]
- 50 °C (rapid denaturation, prevented by 0.1 mg/ml bovine serum albumin, by over 20% ammonium sulfate or by 0.1 M phosphate buffer, pH 7.5); Rattus norvegicus [McGinnis 1974]
- 50 °C (t1/2: 2 min in heart and 10 min in muscle, mammary gland and liver); Oryctolagus cuniculus [Ostro 1977]
- 50 °C (the half-life at 50°C is 6.74 min in euthermic and 14.31 min in hibernating animals); Urocitellus richardsonii [Ruberto 2016]
- 55 °C (5 min stable in Tris-buffer plus EDTA and bovine serum albumin); Apis mellifera [Fink 1975]
- 55 °C (inactivation after 30 min); Ceratitis capitata [Fernandez-Sousa 1977]
- 55 °C (t1/2: 1 min); Oryctolagus cuniculus [Baranowski 1963]
- 60 °C; Mus musculus, Homo sapiens, Rattus norvegicus, Bos taurus [Baranowski 1963]
- 60 °C (complete inactivation after 1 min); Oryctolagus cuniculus [Baranowski 1963]
- 60 °C (inactivation after 5 min); Rattus norvegicus, Ceratitis capitata [McGinnis 1974, Fernandez-Sousa 1977]
- 61 °C (complete inactivation after 5 min); Apis mellifera [Fink 1975]

Stability:
- 2-mercaptoethanol does not stabilize; Chlamydomonas reinhardtii [Kloeck 1989]
- 2-mercaptoethanol stabilizes during purification; Rattus norvegicus, Gallus gallus, Ceratitis capitata [McGinnis 1974, White 1975, Fernandez-Sousa 1977]
- 20% polyethylene glycol stabilizes during purification; Chlamydomonas reinhardtii, Debaryomyces hansenii [Kloeck 1989, Nilsson 1990]
- ammonium sulfate inactivates; Homo sapiens [Zolnierowicz 1986]
- ammonium sulfate stabilizes; Rattus norvegicus, Gallus gallus [McGinnis 1974, White 1975]
- bovine serum albumin stabilizes; Rattus norvegicus [McGinnis 1974]
- charcoal inactivates rabbit enzyme, restorable by thiamic acid; Oryctolagus cuniculus [Baranowski 1963]
- dithiothreitol does not stabilize; Chlamydomonas reinhardtii [Kloeck 1989]
- dithiothreitol stabilizes; Apis mellifera, Drosophila melanogaster [Fink 1975, Collier 1976, Niesel 1980]
- EDTA stabilizes; Oryctolagus cuniculus, Apis mellifera, Drosophila melanogaster, Chlamydomonas reinhardtii [Baranowski 1963, Fink 1975, Collier 1976, Kloeck 1989]
- even cold dilute solutions in 0.2 M ammonium sulfate at pH 5.8 are stable for weeks; Oryctolagus cuniculus [Baranowski 1963]
- freezing inactivates completely, ammonium sulfate prevents inactivation; Spinacia oleracea [Santora 1979]
- lyophilization inactivates; Rattus norvegicus [McGinnis 1974]
- NAD+ stabilizes; Drosophila melanogaster [Collier 1976]
- NADH stabilizes; Drosophila melanogaster [Niesel 1982]
- NADH stabilizes preparations of low ionic strength; Gallus gallus [White 1975]
- phenylmethane-sulfonyl fluoride stabilizes during purification; Drosophila melanogaster [Niesel 1980]
- phosphate buffer stabilizes; Rattus norvegicus [McGinnis 1974]
- redistilled water prevents denaturation in absence of salts; Oryctolagus cuniculus [Baranowski 1963]
- repeated freezing and thawing results in rapid loss of activity, to some extent restorable at room temperature; Rattus norvegicus [McGinnis 1974]
- substrates stabilize dilute preparation; Debaryomyces hansenii [Nilsson 1990]
- the enzyme displays rapid induction as well as decay upon dissappearance of a hormonal stimulus (thyroid hormone), indicating a rather short half-life of the enzyme; Rattus norvegicus [Mracek 2005]

Storage:
- -20-0°C, stable in 75% ammonium sulfate; Saccharomyces cerevisiae [Merkel 1982]
- -20°C, 50% glycerol, retains activity for several months; Homo sapiens [Koekemoer 1995]
- -20°C, in 0.1 M Tris-HCl, 2 mM 2-mercaptoethanol, pH 7.0, 50% polyethylene glycol 2000, 5 mM NADH or dihydroxyacetone phosphate, unstable; Saccharomyces cerevisiae [Albertyn 1992]
- -20°C, stable as (NH4)2SO4-precipitate; Spinacia oleracea [Santora 1979]
- -20°C, stable for at least 2 months; Chlamydomonas reinhardtii [Kloeck 1989]
- -80°C, in 0.1 M Tris-HCl, 2 mM 2-mercaptoethanol, pH 7.0, 50% polyethylene glycol 2000, 5 mM NADH or dihydroxyacetone phosphate, unstable; Saccharomyces cerevisiae [Albertyn 1992]
- 0°C, 30 mM Tris-H2SO4, 2.5 mM Na2EDTA, 5 mM dithiothreitol, 0,05% NaN3 (pH 8, 4°C), 0.1 mM phenylmethylsulfonylfluoride, 15-17.5% w/v poly(ethylene glycol) 4000, after six days loss of activity insignificant; Debaryomyces hansenii [Nilsson 1990]
- 0°C, crude extract stable for 6 days in presence of polyethylene glycol; Debaryomyces hansenii [Nilsson 1990]
- 0°C, t1/2: 50 min; Chlamydomonas reinhardtii [Kloeck 1989]
- 2°C, crystals stable at least a month in 0.1 M Tris buffer, pH 7.6 with added EDTA, dithiothreitol and ammonium sulfate; Apis mellifera [Fink 1975]
- 4°C, 1 M Tris-HCl, 2 mM 2-mercaptoethanol, pH 7.0, eluted from Sephadex G-100 column, 90% activity remained after several weeks; Saccharomyces cerevisiae [Albertyn 1992]
- 4°C, 20% v/v, glycerol, purified stable; Oryctolagus cuniculus, Chlamydomonas reinhardtii [Ostro 1977, Kloeck 1989]
- 4°C, dilute solution, pH 5.8, stable for weeks; Oryctolagus cuniculus [Baranowski 1963]
- 4°C, purified and dilute preparation stable for several days in presence of NADH; Spinacia oleracea [Santora 1979]
- 4°C, stable; Oryctolagus cuniculus, Debaryomyces hansenii [McLoughlin 1978, Nilsson 1990]
- 4°C, stable for several weeks in 1 M Tris/HCl buffer with 2-mercaptoethanol, pH 7.0; Saccharomyces cerevisiae [Albertyn 1992]
- 4°C, t1/2: 6 h in absence of EDTA and polyethyleneglycol; Chlamydomonas reinhardtii [Kloeck 1989]
- 5°C, isozyme 1: stable for over a month in 10 mM sodium phosphate buffer, pH 6.5, with added EDTA, dithiothreitol and NADH, isozyme 3: 50% loss of activity under the same conditions; Drosophila melanogaster [Niesel 1982]
- crystallized, in ammonium sulfate stable for months; Gallus gallus [White 1975]
- crystals, 2°C in 0.1M Tris, 10 mM EDTA, 2 mM dithiothreitol, pH 7.6, (NH4)2SO4 in final concentration of 1.7 M; Apis mellifera [Fink 1975]

Enzyme: EC 1.1.1.8: glycerol-3-phosphate dehydrogenase (NAD+).

References:
[Misset 1986] Misset, O.; Bos, O.J.M.; Opperdoes, F.R. Glycolytic enzymes of Trypanosoma brucei. Simultaneous purification, intraglycosomal concentrations and physical properties (1986), Eur. J. Biochem., 157, 441-453.
[Albertyn 1992] Albertyn, J.; Van Tonder, A.; Prior, B.A. Purification and characterization of glycerol-3-phosphate dehydrogenase of Saccharomyces cerevisiae (1992), FEBS Lett., 308, 130-132.
[Baranowski 1963] Baranowski, T. alpha-Glycerophosphate dehydrogenase (1963), The Enzymes, 2nd Ed. (Boyer, P. D. , Lardy, H. , Myrbäck, K. , eds. ), 7, 85-96.
[Brosemer 1969] Brosemer, R.W.; Kuhn, R.W. Comparative structural properties of honeybee and rabbit alpha-glycerophosphate dehydrogenases (1969), Biochemistry, 8, 2095-2105.
[Yamada 1972] Yamada, M. Studies on L-glycerol-3-phosphate dehydrogenases in Japanese quail, Coturnix coturnix japonica. I. Multiple components and some enzymatic properties of nicotinamide adenine dinucleotide-linked L-glycerol-3-phosphate dehydrogenase from liver and testes (1972), J. Biochem., 72, 1081-1086.
[Bentley 1973] Bentley, P.; Dickinson, F.M.; Jones, I.G. Purification and properties of rabbit muscle L-glycerol 3-phosphate dehydrogenase (1973), Biochem. J., 135, 853-859.
[Warkentin 1973] Warkentin, D.L.; Fondy, T.P. Isolation and characterization of cytoplasmic L-glycerol-3-phosphate dehydrogenase from rabbit renal adipose tissue and its comparison with the skeletal muscle enzyme (1973), Eur. J. Biochem., 36, 97-109.
[McGinnis 1974] McGinnis, J.F.; DeVellis, J. Purification and characterization of rat brain glycerol phosphate dehydrogenase (1974), Biochim. Biophys. Acta, 364, 17-27.
[Fink 1975] Fink, S.C.; Brosemer, R.W. Glycerol-3-phosphate dehydrogenase from the honey bee (1975), Methods Enzymol., 41B, 240-245.
[White 1975] White, H.B. Glycerol phosphate dehydrogenase of chicken breast muscle (1975), Methods Enzymol., 41B, 245-249.
[Collier 1976] Collier, G.E.; Sullivan, D.T.; MacIntyre, R.J. Purification of alpha-glycerophosphate dehydrogenase from Drosophila melanogaster (1976), Biochim. Biophys. Acta, 429, 316-323.
[Ostro 1977] Ostro, M.J.; Fondy, T.P. Isolation and characterization of multiple molecular forms of cytosolic NAD-linked glycerol-3-phosphate dehydrogenase from normal and neoplastic rabbit tissues (1977), J. Biol. Chem., 252, 5575-5583.
[Fernandez-Sousa 1977] Fernandez-Sousa, J.M.; Gavilanes, J.G.; Municio, A.M.; Perez-Aranda, A. L-glycerol-3-phosphate dehydrogenase from the insect Ceratitis capitata. Purfication, physicochemical and enzymic properties (1977), Biochim. Biophys. Acta, 481, 6-24.
[McLoughlin 1978] McLoughlin, D.J.; MacQuarrie, R. Purification and properties of the major isozymic form of cytoplasmic glycerol-3-phosphate dehydrogenase from rabbit liver (1978), Biochim. Biophys. Acta, 527, 204-211.
[Santora 1979] Santora, G.T.; Gee, R.; Tolbert, N.E. Isolation of a sn-glycerol 3-phosphate: NAD oxidoreductase from spinach leaves (1979), Arch. Biochem. Biophys., 196, 403-411.
[Kornbluth 1979] Kornbluth, R.; Tracy, P.S.; Fondy, T.P. Isoenzymic forms of NAD-linked glycerol-3-phosphate dehydrogenase from rabbit brain (1979), Biochim. Biophys. Acta, 568, 273-286.
[Niesel 1980] Niesel, D.W.; Bewley, G.C.; Miller, S.G.; Armstrong, F.B.; Lee, C.Y. Purification and structural analysis of the soluble sn-glycerol-3-phosphate dehydrogenase isozymes in Drosophila melanogaster (1980), J. Biol. Chem., 255, 4073-4080.
[Narise 1980] Narise, S. Purification and biochemical properties of allelic forms of cytoplasmic glycerol-3-phosphate dehydrogenase from Drosophila virilis (1980), Biochim. Biophys. Acta, 615, 289-298.
[Niesel 1982] Niesel, D.W.; Bewley, G.C.; Lee, C.Y.; Armstrong, F.B. sn-Glycerol-3-phospate dehydrogenase (soluble) from Drosophila melanogaster (1982), Methods Enzymol., 89, 296-301.
[Merkel 1982] Merkel, J.R.; Straume, M.; Sajer, S.A.; Hopfer, R.L. Purification and some properties of sn-glycerol-3-phosphate dehydrogenase from Saccharomyces cerevisiae (1982), Anal. Biochem., 122, 180-185.
[Zolnierowicz 1986] Zolnierowicz, S.; Swierczynski, J.; Zelewski, L. Isolation and properties of glycerol-3-phosphate oxidoreductase from human placenta (1986), Eur. J. Biochem., 154, 161-166.
[Kloeck 1989] Kloeck, G.; Kreuzberg, K. Kinetic properties of a sn-glycerol-3-phosphate dehydrogenase purified from the unicellular alga Chlamydomonas reinhardtii (1989), Biochim. Biophys. Acta, 991, 347-352.
[Nilsson 1990] Nilsson, A.; Adler, L. Purification and characterization of glycerol-3-phosphate dehydrogenase (NAD+) in the salt-tolerant yeast Debaryomyces hansenii (1990), Biochim. Biophys. Acta, 1034, 180-185.
[Marche 2000] Marche, S.; Michels, P.A.M.; Opperdoes, F.R. Comparative study of Leishmania mexicana and trypanosoma brucei NAD-dependent glycerol-3-phosphate dehydrogenase (2000), Mol. Biochem. Parasitol., 106, 83-91.
[Kohl 1996] Kohl, L.; Drmota, T.; Do Thi, C.D.; Callens, M.; Van Beeumen, J.; Opperdoes, F.R.; Michels, P.A.M. Clonig and characterization of the NAD-linked glycerol-3-phosphate dehydrogenase of Trypanosoma brucei brucei and Leishmania mexicana mexicana and expression of the trypanosome enzyme in Escherichia coli (1996), Mol. Biochem. Parasitol., 76, 159-173.
[Cai 1996] Cai, J.; Pietzsch, M.; Theobald, U.; Rizzi, M. Fast purification and kinetic studies of the glycerol-3-phosphate dehydrogenase from the yeast Saccharomyces cerevisiae (1996), Biotechnology, 49, 19-27.
[Koekemoer 1995] Koekemoer, T.C.; Litthauer, D.; Oelofsen, W. Isolation and characterization of adipose tissue glycerol-3-phasphate dehydrogenase (1995), Int. J. Biochem. Cell Biol., 27, 625-632.
[Agboola 2003] Agboola, F.K.; Thomson, A.; Afolayan, A. Isolation and properties of cytoplasmic alpha-glycerol 3-phosphate dehydrogenase from the pectoral muscle of the fruit bat, Eidolon helvum (2003), J. Biochem. Mol. Biol., 36, 159-166.
[Pahlman 2002] Pahlman, I.L.; Larsson, C.; Averet, N.; Bunoust, O.; Boubekeur, S.; Gustafsson, L.; Rigoulet, M. Kinetic regulation of the mitochondrial glycerol-3-phosphate dehydrogenase by the external NADH dehydrogenase in Saccharomyces cerevisiae (2002), J. Biol. Chem., 277, 27991-27995.
[Berrada 2002] Berrada, W.; Naya, A.; Iddar, A.; Bourhim, N. Purification and characterization of cytosolic glycerol-3-phosphate dehydrogenase from skeletal muscle of jerboa (Jaculus orientalis) (2002), Mol. Cell. Biochem., 231, 117-127.
[Mracek 2005] Mracek, T.; Jesina, P.; Krivakova, P.; Bolehovska, R.; Cervinkova, Z.; Drahota, Z.; Houstek, J. Time-course of hormonal induction of mitochondrial glycerophosphate dehydrogenase biogenesis in rat liver (2005), Biochim. Biophys. Acta, 1726, 217-223.
[Chen 2008] Chen, X.; Fang, H.; Rao, Z.; Shen, W.; Zhuge, B.; Wang, Z.; Zhuge, J. Cloning and characterization of a NAD(+)-dependent glycerol-3-phosphate dehydrogenase gene from Candida glycerinogenes, an industrial glycerol producer (2008), FEMS Yeast Res., 8, 725-734.
[Lee 2008] Lee, D.H.; Kim, M.D.; Ryu, Y.W.; Seo, J.H. Cloning and characterization of CmGPD1, the Candida magnoliae homologue of glycerol-3-phosphate dehydrogenase (2008), FEMS Yeast Res., 8, 1324-1333.
[He 2009b] He, Y.; Meng, X.; Fan, Q.; Sun, X.; Xu, Z.; Song, R. Cloning and characterization of two novel chloroplastic glycerol-3-phosphate dehydrogenases from Dunaliella viridis (2009), Plant Mol. Biol., 71, 193-205.
[Gao 2011] Gao, Y.Z.; Jiang, Y.; Wu, X.; Bai, C.Y.; Pan, Y.C.; Sun, Y.Z. Molecular characteristics and expression profiles of glycerol-3-phosphate dehydrogenase 1 (GPD1) gene in pig (2011), Mol. Biol. Rep., 38, 1875-1881.
[Peng 2010] Peng, F.; Li, G.; Wang, X.; Jiang, Y.; Yang, Y. Cloning and characterization of a glycerol-3-phosphate dehydrogenase (NAD+) gene from the halotolerant yeast Pichia farinosa (2010), Yeast, 27, 115-121.
[Alarcon 2012] Alarcon, D.A.; Nandi, M.; Carpena, X.; Fita, I.; Loewen, P.C. Structure of glycerol-3-phosphate dehydrogenase (GPD1) from Saccharomyces cerevisiae at 2.45 A resolution (2012), Acta Crystallogr. Sect. F, 68, 1279-1283.
[Herrera-Valencia 2012] Herrera-Valencia, V.A.; Macario-Gonzalez, L.A.; Casais-Molina, M.L.; Beltran-Aguilar, A.G.; Peraza-Echeverria, S. In silico cloning and characterization of the glycerol-3-phosphate dehydrogenase (GPDH) gene family in the green microalga Chlamydomonas reinhardtii (2012), Curr. Microbiol., 64, 477-485.
[Fan 2011] Fan, Y.; Wang, X.; Deng, C.; Huang, Y.; Wang, L.; Chen, W.; Liang, C.; Li, X.; Wu, Z.; Yu, X. Molecular cloning, expression, and immunolocalization of the NAD+-dependent glycerol 3-phosphate dehydrogenase (GPD) from Clonorchis sinensis (2011), Parasitol. Res., 109, 621-626.
[de la Roche 2012] de la Roche, M.; Tessier, S.N.; Storey, K.B. Structural and functional properties of glycerol-3-phosphate dehydrogenase from a mammalian hibernator (2012), Protein J., 31, 109-119.
[Mizushima 2016] Mizushima, D.; Iwata, H.; Ishimaki, Y.; Ogihara, J.; Kato, J.; Kasumi, T. Two glycerol 3-phosphate dehydrogenase isogenes from Candida versatilis SN-18 play an important role in glycerol biosynthesis under osmotic stress (2016), J. Biosci. Bioeng., 121, 523-529.
[Reyes 2016a] Reyes, A.C.; Amyes, T.L.; Richard, J.P. Enzyme architecture: a startling role for Asn270 in glycerol 3-phosphate dehydrogenase-catalyzed hydride transfer (2016), Biochemistry, 55, 1429-1432.
[Ruberto 2016] Ruberto, A.A.; Childers, C.L.; Storey, K.B. Purification and properties of glycerol-3-phosphate dehydrogenase from the liver of the hibernating ground squirrel, Urocitellus richardsonii (2016), Comp. Biochem. Physiol. B, 202, 48-55.
[Casais-Molina 2016] Casais-Molina, M.; Peraza-Echeverria, S.; Echevarria-Machado, I.; Herrera-Valencia, V. Expression of Chlamydomonas reinhardtii CrGPDH2 and CrGPDH3 cDNAs in yeast reveals that they encode functional glycerol-3-phosphate dehydrogenases involved in glycerol production and osmotic stress tolerance (2016), J. Appl. Phycol., 28, 219-226.
[Cai 2013] Cai, M.; He, L.H.; Yu, T.Y. Molecular clone and expression of a NAD+-dependent glycerol-3-phosphate dehydrogenase isozyme gene from the halotolerant alga Dunaliella salina (2013), PLoS ONE, 8, e62287.
[Oliveira 2014] Oliveira, B.M.; Barrio, E.; Querol, A.; Perez-Torrado, R. Enhanced enzymatic activity of glycerol-3-phosphate dehydrogenase from the cryophilic Saccharomyces kudriavzevii (2014), PLoS ONE, 9, e87290.
[Orr 2014] Orr, A.L.; Ashok, D.; Sarantos, M.R.; Ng, R.; Shi, T.; Gerencser, A.A.; Hughes, R.E.; Brand, M.D. Novel inhibitors of mitochondrial sn-glycerol 3-phosphate dehydrogenase (2014), PLoS ONE, 9, e89938.
[Zhao 2018] Zhao, Y.; Li, X.; Wang, F.; Zhao, X.; Gao, Y.; Zhao, C.; He, L.; Li, Z.; Xu, J. Glycerol-3-phosphate dehydrogenase (GPDH) gene family in Zea mays L. Identification, subcellular localization, and transcriptional responses to abiotic stresses (2018), PLoS ONE, 13, e0200357 .